MNXR135952: Phospholipase A1 (phosphatidylethanolamine, n-C18:1) (periplasm)

Reaction: 2-Acyl-sn-glycero-3-phosphoethanolamine octadec-11-enoyl + octadecenoate = phosphatidylethanolamine dioctadec-11-enoyl + H2O
Not balanced or not checked.
EC numbers: 3.1.1.32 (phospholipase A1)

The same reaction in each source database:
- ModelSEED rxn09136 (Phospholipase A1 (phosphatidylethanolamine, n-C18:1) (periplasm); PLIPA1E181pp; Phospholipase A1 (phosphatidylethanolamine, n-C18:1)): H2O + phosphatidylethanolamine dioctadec-11-enoyl = H+ + octadecenoate + 2-Acyl-sn-glycero-3-phosphoethanolamine octadec-11-enoyl
